EC 2.6.1.41: D-methionine-pyruvate transaminase (BRENDA)
Reaction: D-methionine + pyruvate = 4-methylthio-2-oxobutanoate + L-alanine
Class: Transferases > Transferring nitrogenous groups > Transaminases
Synonyms: aminotransferase, D-methionine, D-methionine aminotransferase, D-methionine transaminase
BRENDA pathways: alanine metabolism

Durham, J.I.; Morgan, P.W.; Prescott, J.M.; Lyman, C.M. An aminotransferase specific for the D-enantiomorph of methionine (1973), Phytochemistry, 12, 2123-2126.
Organisms: Arachis hypogaea
Protein: peanut cv. Starr
Substrates and products: D-methionine + 2-oxoglutarate -> 4-methylthio-2-oxobutanoate + L-glutamate (less effective than pyruvate); D-methionine + oxaloacetate -> 4-methylthio-2-oxobutanoate + L-aspartate (less effective than pyruvate); D-methionine + pyruvate -> 4-methylthio-2-oxobutanoate + L-alanine
Cofactors: pyridoxal 5'-phosphate (required for full enzyme activity)
Specific activity: 10061 units/mg, 1 unit is defined as the quantity of enzyme that produces 1 nanoliter of ethylene per h of dark reaction
Source tissue: embryo (germinating)
pH optimum: 7.8 (assay at)
Temperature optimum: 31 °C (assay at)
Stability: pyridoxal 5'-phosphate stabilizes; reducing agents, such as cysteine, 2-mercaptoethanol or dithiothreitol, are essential for maintaining activity during purification
Purification: ammonium sulfate, cold precipitation, acetone precipitation, partial purification

Mapson, L.W.; March, J.F.; Wardale, D.A. Biosynthesis of ethylene. 4-methylmercapto-2-oxobutyric acid: an intermediate in the formation from methionine (1969), Biochem. J., 115, 653-661.
Organisms: Brassica sp.
Protein: cauliflower
Natural substrates and products: D-methionine + pyruvate -> 4-methylthio-2-oxobutanoate + L-alanine (involved in ethylene synthesis from methionine)
Substrates and products: D-methionine + 2-oxoglutarate -> 4-methylthio-2-oxobutanoate + L-glutamate (less effective than pyruvate); D-methionine + oxaloacetate -> 4-methylthio-2-oxobutanoate + L-aspartate (less effective than pyruvate); D-methionine + pyruvate -> 4-methylthio-2-oxobutanoate + L-alanine; L-methionine + pyruvate -> 4-methylthio-2-oxobutanoate + L-alanine (one third of activity compared to D-methionine)
Localisation: mitochondrion
Source tissue: floret
pH optimum: 7.5
pH range: 6-8 (15% of maximal activity at pH 6.0, 66% of maximal activity at pH 8.0)
Temperature optimum: 25 °C
Purification: partial